Caption: The potential mechanisms of acacetin in treating myocardial I/R injury. Acacetin protects against cardiac I/R injury mainly by inducing autophagy, reducing oxidative stress, and inhibiting inflammation and cell apoptosis via multiple signaling pathways, including the PI3K/Akt/mTOR (Liu C. et al., 2021), Nrf2/HO-1 (Wu et al., 2022c), and AMPK/Nrf2 (Wu et al., 2018) cascades. : activation or upregulation; : inhibition or downregulation
Paper: Acacetin as a natural cardiovascular therapeutic: mechanisms and preclinical evidence. Zihe Zhou, et al. Front Pharmacol. 2025;16(NA). PMC12006078, F2
Pathway figure: Potential mechanisms of acacetin in treating myocardial I/R injury
